Reaction: diphosphate + L-ascorbate = 2-phospho-L-ascorbate + phosphate
Mass and charge balanced.

The same reaction in each source database:
- ModelSEED: PPi + L-Ascorbate = Phosphate + 2-phospho-L-ascorbate

Names: ascorbate phosphorylation III; ASCORBATE-PHOSPHORYLATION-III-RXN.c
EC numbers: 2.7.1.-
Source identifiers: ModelSEED rxn19205
MetaNetX MNXR197422
